D-myo-inositol (3,4,5,6)-tetrakisphosphate biosynthesis

Organism: Homo sapiens
Source: HumanCyc 17.1

Identifier: PWY-6365
Synonyms: D-myo-inositol (3,4,5,6)-tetrakisphosphate biosynthesis
Pathway class: Cyclitol Biosynthesis
Evidence: computational, experimental

Summary:
One of the numerous cytosolic inositol polyphosphates that serve special fiunctions in the cell, D-myo-inositol (3,4,5,6)-tetrakisphosphate has been characterized as a receptor-generated negative intracellular regulator of one or more types of apical Ca2+-activated chloride channels (CaCCs) in epithelial cells [PMID 7935818, 8816834, 11279175], and specifically of the ClC-3 chloride channel, which is involved in tumor cell migration, apoptosis, and inflammatory responses [PMID 18951024]. Elevated cytosolic Ca2+ activates CaCC phosphorylation by Ca2+/calmodulin-activated kinase II (CaMKII), increasing the sensitivity of CaCC to Ca2+-triggered opening, and sometimes triggers CaCC opening in some other manner as well. D-myo-inositol (3,4,5,6)-tetrakisphosphate is normally present in cells at a concentration of about 1 μM. However, its concentration slowly increases during sustained stimulation of G-protein-coupled receptors that activate phospholipase C and elevate cytosolic Ca2+ [PMID 1530578]. As its concentration rises into the 3–10 μM range, D-myo-inositol (3,4,5,6)-tetrakisphosphate progressively inhibits the Ca2+-triggered opening of CaCC [PMID 7935818, 8816834, 11279175]. The stimulated increase in the concentration of D-myo-inositol (3,4,5,6)-tetrakisphosphate appears to be a result of 1-dephosphorylation of D-myo-inositol 1,3,4,5,6-pentakisphosphate, a molecule that is relatively abundant in cells and has no effect on CaCC function. Inactivation is achieved by phosphorylation back to D-myo-inositol 1,3,4,5,6-pentakisphosphate. Remarkably, these two reactions are carried out by the same enzyme, inositol-polyphosphate kinase/phosphatase, which is also responsible for the phosphorylation of an earlier intermediate in the pathway, D-myo-inositol (1,3,4)-trisphosphate. The versatility of the enzyme, which can phosphorylate its substrate at different positions, arise from the fact that substrates can approach the active site in up to three different orientations [PMID 11042108]. Increased expression of inositol-polyphosphate kinase/phosphatase enhanced the receptor-activated D-myo-inositol (3,4,5,6)-tetrakisphosphate accumulation, as well as the responsiveness of cells to D-myo-inositol (3,4,5,6)-tetrakisphosphate-mediated negative regulation of CaCC [PMID 8999935].

Steps:
1. D-myo-inositol (1,3,4)-trisphosphate + ATP => D-myo-inositol (1,3,4,6)-tetrakisphosphate + ADP + H+ (EC 2.7.1.159; 2.7.1.133-RXN)
   enzyme: inositol 1,3,4-triphosphate 6 kinase, encoded by ITPK1; evidence: experimental, PMID 11042108. Note: This enzyme was originally purified from calf brain as inositol 1,3,4-trisphosphate 5/6-kinase, and a cDNA encoding the enzyme was isolated at the time [PMID 8662638]. Homologous human cDNAs were obtained from brain and breast cDNA libraries, and it was shown that the enzyme also phosphorylates (and inactivates) the second messenger D-myo-inositol (3,4,5,6)-tetrakisphosphate [PMID 11042108]. The gene was cloned and expressed in E. coli, and the recombinant protein was purified and characterized. Kinetic data suggested that D-myo-inositol (3,4,5,6)-tetrakisphosphate and D-myo-inositol (1,3,4)-trisphosphate compete for phosphorylation in vivo [PMID 11042108]. D-myo-inositol (1,3,4)-trisphosphate actually acts in vivo as a specific regulator of cellular signaling by D-myo-inositol (3,4,5,6)-tetrakisphosphate [PMID 10383396]. A later study described several additionals functions for the enzyme, including a myo-inositol-1,3,4,5,6-pentakisphosphate 1-phosphatase activity. The authors acknowledged the fact that it is exceptional for a single enzyme to catalyze two opposing signaling reactions (1-kinase/1-phosphatase) under physiological conditions. D-myo-inositol (1,3,4)-trisphosphate was shown to be an activator of the 1-phosphatase activity. The enzyme also demonstrated a phosphomutase activity, catalyzing an exchange between D-myo-inositol (1,3,4,5)-tetrakisphosphate and D-myo-inositol (1,3,4,6)-tetrakisphosphate, and the control over whether the enzyme catalyzes kinase or phosphatase reaction appears to be complex, and not dictated by the ATP/ADP ratio. The enzyme was shown top be stereospecific, and does not accept D-myo-inositol (1,4,5,6)-tetrakisphosphate as a substrate [PMID 16376887].
2. D-myo-inositol (1,3,4,6)-tetrakisphosphate + ATP => D-myo-inositol (1,3,4,5,6)-pentakisphosphate + ADP + H+ (EC 2.7.1.140; 2.7.1.140-RXN)
   enzyme: inositol 1,3,4,6-tetrakisphosphate 5-kinase, encoded by IPMK; located in nuclear lumen; evidence: experimental, PMID 12223481. Note: A study of the metabolism of D-myo-inositol (1,3,4)-trisphosphate in the rat liver discovered several enzymes, including a kinase that phosphorylated D-myo-inositol (1,3,4,6)-tetrakisphosphate to D-myo-inositol 1,3,4,5,6-pentakisphosphate [PMID 2584198]. Using a consensus sequence in inositol phosphate kinases, a broad-specificity inositol kinase has been identified in rat and named inositol polyphosphate multikinase [PMID 11226235]. That enzyme, which is a homolog of the yeast inositol polyphosphate multikinase, was shown to catalyze the phosphorylation of D-myo-inositol (4,5)-bisphosphate, D-myo-inositol (1,4,5)-trisphosphate, and D-myo-inositol (1,3,4,5)-tetrakisphosphate. The enzyme could also form an inositol pyrophosphate [PMID 11226235]. An EST encoding the human homolog of the rat enzyme has been identified [PMID 12223481]. Northern blot analysis revealed two transcripts of ~6 and 4 kb which were expressed ubiquitously in all tissues tested; with highest expression in the liver, followed by skeletal muscle, placenta, and peripheral blood leukocytes. The human cDNA was expressed in E. coli and purified. The human enzyme was found to have a much narrower substrate range, and while it could still phosphorylate D-myo-inositol (1,4,5)-trisphosphate and D-myo-inositol (1,3,4,5)-tetrakisphosphate, its main substrate was shown to be D-myo-inositol (1,3,4,6)-tetrakisphosphate. The catalytic efficiency with this substrate was 43-fold greater than that with D-myo-inositol (1,3,4,5)-tetrakisphosphate. Even though the later is a substrate, the efficiency is so poor that the human gene was not able to rescue a yeast null mutant in G-11615. Thus, the enzyme is considered to be a 5'-kinase, whose in vivo substrate is D-myo-inositol (1,3,4,6)-tetrakisphosphate [PMID 12223481].
3. D-myo-inositol (1,3,4,5,6)-pentakisphosphate + H2O => phosphate + D-myo-inositol (3,4,5,6)-tetrakisphosphate (EC 3.1.3.-; RXN-10955)
   enzyme: myo-inositol-1,3,4,5,6-pentakisphosphate 1-phosphatase, encoded by ITPK1; activated by D-myo-inositol (1,3,4)-trisphosphate; evidence: experimental. Note: This enzyme was originally purified from calf brain as inositol 1,3,4-trisphosphate 5/6-kinase, and a cDNA encoding the enzyme was isolated at the time [PMID 8662638]. Homologous human cDNAs were obtained from brain and breast cDNA libraries, and it was shown that the enzyme also phosphorylates (and inactivates) the second messenger D-myo-inositol (3,4,5,6)-tetrakisphosphate [PMID 11042108]. The gene was cloned and expressed in E. coli, and the recombinant protein was purified and characterized. Kinetic data suggested that D-myo-inositol (3,4,5,6)-tetrakisphosphate and D-myo-inositol (1,3,4)-trisphosphate compete for phosphorylation in vivo [PMID 11042108]. D-myo-inositol (1,3,4)-trisphosphate actually acts in vivo as a specific regulator of cellular signaling by D-myo-inositol (3,4,5,6)-tetrakisphosphate [PMID 10383396]. A later study described several additionals functions for the enzyme, including a myo-inositol-1,3,4,5,6-pentakisphosphate 1-phosphatase activity. The authors acknowledged the fact that it is exceptional for a single enzyme to catalyze two opposing signaling reactions (1-kinase/1-phosphatase) under physiological conditions. D-myo-inositol (1,3,4)-trisphosphate was shown to be an activator of the 1-phosphatase activity. The enzyme also demonstrated a phosphomutase activity, catalyzing an exchange between D-myo-inositol (1,3,4,5)-tetrakisphosphate and D-myo-inositol (1,3,4,6)-tetrakisphosphate, and the control over whether the enzyme catalyzes kinase or phosphatase reaction appears to be complex, and not dictated by the ATP/ADP ratio. The enzyme was shown top be stereospecific, and does not accept D-myo-inositol (1,4,5,6)-tetrakisphosphate as a substrate [PMID 16376887].
   follows step 4
4. ATP + D-myo-inositol (3,4,5,6)-tetrakisphosphate => D-myo-inositol (1,3,4,5,6)-pentakisphosphate + ADP + H+ (EC 2.7.1.134; 2.7.1.134-RXN)
   enzyme: inositol-tetrakisphosphate 1-kinase, encoded by ITPK1; evidence: experimental, PMID 11042108. Note: This enzyme was originally purified from calf brain as inositol 1,3,4-trisphosphate 5/6-kinase, and a cDNA encoding the enzyme was isolated at the time [PMID 8662638]. Homologous human cDNAs were obtained from brain and breast cDNA libraries, and it was shown that the enzyme also phosphorylates (and inactivates) the second messenger D-myo-inositol (3,4,5,6)-tetrakisphosphate [PMID 11042108]. The gene was cloned and expressed in E. coli, and the recombinant protein was purified and characterized. Kinetic data suggested that D-myo-inositol (3,4,5,6)-tetrakisphosphate and D-myo-inositol (1,3,4)-trisphosphate compete for phosphorylation in vivo [PMID 11042108]. D-myo-inositol (1,3,4)-trisphosphate actually acts in vivo as a specific regulator of cellular signaling by D-myo-inositol (3,4,5,6)-tetrakisphosphate [PMID 10383396]. A later study described several additionals functions for the enzyme, including a myo-inositol-1,3,4,5,6-pentakisphosphate 1-phosphatase activity. The authors acknowledged the fact that it is exceptional for a single enzyme to catalyze two opposing signaling reactions (1-kinase/1-phosphatase) under physiological conditions. D-myo-inositol (1,3,4)-trisphosphate was shown to be an activator of the 1-phosphatase activity. The enzyme also demonstrated a phosphomutase activity, catalyzing an exchange between D-myo-inositol (1,3,4,5)-tetrakisphosphate and D-myo-inositol (1,3,4,6)-tetrakisphosphate, and the control over whether the enzyme catalyzes kinase or phosphatase reaction appears to be complex, and not dictated by the ATP/ADP ratio. The enzyme was shown top be stereospecific, and does not accept D-myo-inositol (1,4,5,6)-tetrakisphosphate as a substrate [PMID 16376887].
   enzyme: Inositol-tetrakisphosphate 1-kinase, encoded by ITPK1. Note: This enzyme was originally purified from calf brain as inositol 1,3,4-trisphosphate 5/6-kinase, and a cDNA encoding the enzyme was isolated at the time [PMID 8662638]. Homologous human cDNAs were obtained from brain and breast cDNA libraries, and it was shown that the enzyme also phosphorylates (and inactivates) the second messenger D-myo-inositol (3,4,5,6)-tetrakisphosphate [PMID 11042108]. The gene was cloned and expressed in E. coli, and the recombinant protein was purified and characterized. Kinetic data suggested that D-myo-inositol (3,4,5,6)-tetrakisphosphate and D-myo-inositol (1,3,4)-trisphosphate compete for phosphorylation in vivo [PMID 11042108]. D-myo-inositol (1,3,4)-trisphosphate actually acts in vivo as a specific regulator of cellular signaling by D-myo-inositol (3,4,5,6)-tetrakisphosphate [PMID 10383396]. A later study described several additionals functions for the enzyme, including a myo-inositol-1,3,4,5,6-pentakisphosphate 1-phosphatase activity. The authors acknowledged the fact that it is exceptional for a single enzyme to catalyze two opposing signaling reactions (1-kinase/1-phosphatase) under physiological conditions. D-myo-inositol (1,3,4)-trisphosphate was shown to be an activator of the 1-phosphatase activity. The enzyme also demonstrated a phosphomutase activity, catalyzing an exchange between D-myo-inositol (1,3,4,5)-tetrakisphosphate and D-myo-inositol (1,3,4,6)-tetrakisphosphate, and the control over whether the enzyme catalyzes kinase or phosphatase reaction appears to be complex, and not dictated by the ATP/ADP ratio. The enzyme was shown top be stereospecific, and does not accept D-myo-inositol (1,4,5,6)-tetrakisphosphate as a substrate [PMID 16376887].

Genes (2): ITPK1, IPMK
